acinetoferrin biosynthesis

4 reactions in ModelSEED biochemistry, ordered through shared intermediates.

1. RXN-682.c (rxn24203): NADPH + O2 + 1,3-Propanediamine => H2O + NADP + N4-hydroxy-1-aminopropane. EC 1.14.13.M65
2. unnamed reaction (rxn46661): (2E)-Octenoyl-CoA + N4-hydroxy-1-aminopropane <=> CoA + N3-oct-2-enoyl-N3-hydroxy-1,3-diaminopropane
3. unnamed reaction (rxn40655): ATP + Citrate + N3-oct-2-enoyl-N3-hydroxy-1,3-diaminopropane <=> PPi + AMP + H+ + N1-citryl-N3-oct-2-enoyl-N3-hydroxy-1,3-diaminopropane. EC 6.3.2.-; dG'0 -7.5 +/- 0.7 kcal/mol (eQuilibrator)
4. unnamed reaction (rxn42600): ATP + N1-citryl-N3-oct-2-enoyl-N3-hydroxy-1,3-diaminopropane + N3-oct-2-enoyl-N3-hydroxy-1,3-diaminopropane <=> PPi + AMP + H+ + acinetoferrin. dG'0 -7.8 +/- 0.5 kcal/mol (eQuilibrator)

Classes: Siderophore Biosynthesis; Secondary Metabolite Biosynthesis